Pathway: peptidoglycan biosynthesis
Organism: Salmonella typhimurium (strain LT2 / SGSC1412 / ATCC 700720)

Class: Cell wall biogenesis

Member: Alanine racemase, biosynthetic, gene alr (STM4247), UniProt P0A1A3, EC 5.1.1.1
  L-alanine = D-alanine [RHEA:20249] PMID:3524677
  Cofactors: pyridoxal 5'-phosphate
  Function: Catalyzes the interconversion of L-alanine and D-alanine. Provides the D-alanine required for cell wall biosynthesis.
  Evidence for the pathway: experimental (PMID:3524677)
Member: D-alanyl-D-alanine carboxypeptidase DacD, gene dacD (STM2062), UniProt P37604, EC 3.4.16.4
  Preferential cleavage: (Ac)2-L-Lys-D-Ala-|-D-Ala. Also transpeptidation of peptidyl-alanyl moieties that are N-acyl substituents of D-alanine.
  Location: Cell inner membrane; Peripheral membrane protein
  Function: Removes C-terminal D-alanyl residues from sugar-peptide cell wall precursors.
Member: D-alanine--D-alanine ligase A, gene ddlA (STM0380), UniProt P0A1F0, EC 6.3.2.4
  2 D-alanine + ATP = D-alanyl-D-alanine + ADP + phosphate + H(+) [RHEA:11224]
  Cofactors: Mg(2+), Mn(2+)
  Location: Cytoplasm
Member: D-alanine--D-alanine ligase B, gene ddlB (STM0130), UniProt Q8ZRU1, EC 6.3.2.4
  2 D-alanine + ATP = D-alanyl-D-alanine + ADP + phosphate + H(+) [RHEA:11224]
  Cofactors: Mg(2+), Mn(2+)
  Location: Cytoplasm
  Function: Cell wall formation.
Member: Probable L,D-transpeptidase ErfK/SrfK, gene erfK (STM2015), UniProt P40680, EC 2.-.-.-
  Location: Periplasm
Member: Phospho-N-acetylmuramoyl-pentapeptide-transferase, gene mraY (STM0125), UniProt Q8ZRU5, EC 2.7.8.13
  UDP-N-acetyl-alpha-D-muramoyl-L-alanyl-gamma-D-glutamyl-meso-2,6-diaminopimeloyl-D-alanyl-D-alanine + di-trans,octa-cis-undecaprenyl phosphate = di-trans,octa-cis-undecaprenyl diphospho-N-acetyl-alpha-D-muramoyl-L-alanyl-D-glutamyl-meso-2,6-diaminopimeloyl-D-alanyl-D-alanine + UMP [RHEA:28386]
  Cofactors: Mg(2+)
  Location: Cell inner membrane; Multi-pass membrane protein
  Function: Catalyzes the initial step of the lipid cycle reactions in the biosynthesis of the cell wall peptidoglycan: transfers peptidoglycan precursor phospho-MurNAc-pentapeptide from UDP-MurNAc-pentapeptide onto the lipid carrier undecaprenyl phosphate, yielding undecaprenyl-pyrophosphoryl-MurNAc-pentapeptide, known as lipid I.
  Evidence for the pathway: by sequence model
Member: Peptidoglycan D,D-transpeptidase MrdA, gene mrdA (STM1910), UniProt P0CL14, EC 3.4.16.4
  Preferential cleavage: (Ac)2-L-Lys-D-Ala-|-D-Ala. Also transpeptidation of peptidyl-alanyl moieties that are N-acyl substituents of D-alanine.
  Location: Cell inner membrane; Single-pass membrane protein
  Evidence for the pathway: by sequence model
Member: Biosynthetic peptidoglycan transglycosylase, gene mtgA (STM3326), UniProt Q8ZLR7, EC 2.4.99.28
  [GlcNAc-(1->4)-Mur2Ac(oyl-L-Ala-gamma-D-Glu-L-Lys-D-Ala-D-Ala)](n)-di-trans,octa-cis-undecaprenyl diphosphate + beta-D-GlcNAc-(1->4)-Mur2Ac(oyl-L-Ala-gamma-D-Glu-L-Lys-D-Ala-D-Ala)-di-trans,octa-cis-undecaprenyl diphosphate = [GlcNAc-(1->4)-Mur2Ac(oyl-L-Ala-gamma-D-Glu-L-Lys-D-Ala-D-Ala)](n+1)-di-trans,octa-cis-undecaprenyl diphosphate + di-trans,octa-cis-undecaprenyl diphosphate + H(+) [RHEA:23708]
  Location: Cell inner membrane; Single-pass membrane protein
  Function: Peptidoglycan polymerase that catalyzes glycan chain elongation from lipid-linked precursors.
  Evidence for the pathway: by sequence model
Member: UDP-N-acetylglucosamine 1-carboxyvinyltransferase, gene murA (STM3307), UniProt P65454, EC 2.5.1.7
  phosphoenolpyruvate + UDP-N-acetyl-alpha-D-glucosamine = UDP-N-acetyl-3-O-(1-carboxyvinyl)-alpha-D-glucosamine + phosphate [RHEA:18681]
  Location: Cytoplasm
  Evidence for the pathway: by sequence model
Member: UDP-N-acetylenolpyruvoylglucosamine reductase, gene murB (STM4137), UniProt P37417, EC 1.3.1.98
  UDP-N-acetyl-alpha-D-muramate + NADP(+) = UDP-N-acetyl-3-O-(1-carboxyvinyl)-alpha-D-glucosamine + NADPH + H(+) [RHEA:12248]
  Cofactors: FAD
  Location: Cytoplasm
  Function: Cell wall formation.
Member: UDP-N-acetylmuramate--L-alanine ligase, gene murC (STM0129), UniProt Q8ZRU2, EC 6.3.2.8
  UDP-N-acetyl-alpha-D-muramate + L-alanine + ATP = UDP-N-acetyl-alpha-D-muramoyl-L-alanine + ADP + phosphate + H(+) [RHEA:23372]
  Location: Cytoplasm
  Function: Cell wall formation.
  Evidence for the pathway: by sequence model
Member: UDP-N-acetylmuramoylalanine--D-glutamate ligase, gene murD (STM0126), UniProt Q8ZRU4, EC 6.3.2.9
  UDP-N-acetyl-alpha-D-muramoyl-L-alanine + D-glutamate + ATP = UDP-N-acetyl-alpha-D-muramoyl-L-alanyl-D-glutamate + ADP + phosphate + H(+) [RHEA:16429]
  Location: Cytoplasm
  Function: Cell wall formation. Catalyzes the addition of glutamate to the nucleotide precursor UDP-N-acetylmuramoyl-L-alanine (UMA).
  Evidence for the pathway: by sequence model
Member: UDP-N-acetylmuramoyl-L-alanyl-D-glutamate--2,6-diaminopimelate ligase, gene murE (STM0123), UniProt Q8ZRU7, EC 6.3.2.13
  UDP-N-acetyl-alpha-D-muramoyl-L-alanyl-D-glutamate + meso-2,6-diaminopimelate + ATP = UDP-N-acetyl-alpha-D-muramoyl-L-alanyl-gamma-D-glutamyl-meso-2,6-diaminopimelate + ADP + phosphate + H(+) [RHEA:23676]
  Cofactors: Mg(2+)
  Location: Cytoplasm
  Function: Catalyzes the addition of meso-diaminopimelic acid to the nucleotide precursor UDP-N-acetylmuramoyl-L-alanyl-D-glutamate (UMAG) in the biosynthesis of bacterial cell-wall peptidoglycan.
  Evidence for the pathway: by sequence model
Member: UDP-N-acetylglucosamine--N-acetylmuramyl-(pentapeptide) pyrophosphoryl-undecaprenol N-acetylglucosamine transferase, gene murG (STM0128), UniProt Q8ZRU3, EC 2.4.1.227
  di-trans,octa-cis-undecaprenyl diphospho-N-acetyl-alpha-D-muramoyl-L-alanyl-D-glutamyl-meso-2,6-diaminopimeloyl-D-alanyl-D-alanine + UDP-N-acetyl-alpha-D-glucosamine = di-trans,octa-cis-undecaprenyl diphospho-[N-acetyl-alpha-D-glucosaminyl-(1->4)]-N-acetyl-alpha-D-muramoyl-L-alanyl-D-glutamyl-meso-2,6-diaminopimeloyl-D-alanyl-D-alanine + UDP + H(+) [RHEA:31227]
  Location: Cell inner membrane; Peripheral membrane protein; Cytoplasmic side
  Evidence for the pathway: by sequence model
Member: Glutamate racemase, gene murI (STM4131), UniProt P40723, EC 5.1.1.3
  L-glutamate = D-glutamate [RHEA:12813]
  Function: Provides the (R)-glutamate required for cell wall biosynthesis.
  Evidence for the pathway: by sequence model
Member: Probable lipid II flippase MurJ, gene murJ (STM1170), UniProt P37169
  Location: Cell inner membrane; Multi-pass membrane protein
  Function: Involved in peptidoglycan biosynthesis. Transports lipid-linked peptidoglycan precursors from the inner to the outer leaflet of the cytoplasmic membrane.
  Evidence for the pathway: by sequence model
